MNXR177522: RXN-9620.c

Reaction: (8Z,11Z)-5-(pentadeca- 8,11,14-trien-1-yl)resorcinol-3-methyl ether (MNXM5550) = dihydrosorgoleone (MNXM8546)
Not balanced or not checked.
Compounds:
- (8Z,11Z)-5-(pentadeca- 8,11,14-trien-1-yl)resorcinol-3-methyl ether (MNXM5550; chebi:52681), C22H32O2, charge 0, SMILES C=CC/C=C\C/C=C\CCCCCCCC1=CC(O)=CC(OC)=C1
- dihydrosorgoleone (MNXM8546; metacycM:CPD-10258), C22H32O3, charge 0, SMILES C=CC/C=C\C/C=C\CCCCCCCC1=C(O)C(O)=CC(OC)=C1
EC numbers: 1.-.-.-

The same reaction in each source database:
- ModelSEED rxn25707 (RXN-9620.c): 5-pentadecatrienyl resorcinol-3-methyl ether = dihydrosorgoleone
